diphenylguanidine
Homo sapiens, Comparative Toxicogenomics Database, MeSH C027773

Diphenylguanidine results in decreased activity of protein:
- KCNH2 (PMID 21362439)

Interactions in context:
- [diphenylguanidine results in decreased activity of KCNH2 protein] which results in decreased import of Thallium (PMID 21362439)
- diphenylguanidine inhibits the reaction [SLC22A2 protein results in increased uptake of 4-(4-dimethylaminostyryl)-1-methylpyridinium] (PMID 21599003)
